Epimerized Alginate Dimer (cpd17075) in ModelSEED biochemistry

formula C12H16O12, charge 0

Formed in:
- Alginate <=> Epimerized Alginate Dimer (rxn13807)
Consumed in:
- Acetyl-ACP + Epimerized Alginate Dimer <=> ACP + Acetylated Alginate (rxn13806)